ModelSEED model template for archaea, version 6. Each reaction is followed by the functional roles that bring it into a model.

NADH + O2 + 2 H+ + SALC => H2O + NAD + CO2 + Catechol (rxn00589; conditional)
  requires: Salicylate hydroxylase (EC 1.14.13.1)
H+ + 3,4-Dihydroxyphthalate => CO2 + Protocatechuate (rxn01195; conditional)
H+ + 4,5-Dihydroxyphthalate => CO2 + Protocatechuate (rxn01196; conditional)
H2O + Dihydrocoumarin <=> H+ + Melilotate (rxn02621; conditional)
NADH + O2 + H+ + Terephthalate => NAD + Terephthalate-1,2-cis-dihydrodiol (rxn03490; conditional)
NAD + Terephthalate-1,2-cis-dihydrodiol => NADH + CO2 + Protocatechuate (rxn01194; conditional)
H+ + 4-Hydroxyphthalate => CO2 + 3-Hydroxybenzoate (rxn03676; conditional)
O2 + 2 2-Formyl-1-indanone => 2 CO2 + 2 Indanone (rxn03829; gapfilling)
O2 + Fluorene => 3,4-Dihydroxyfluorene (rxn03830; gapfilling)
O2 + 3,4-Dihydroxyfluorene => H+ + 2-Hydroxy-4-(1-oxo-1,3-dihydro-2H-inden-2-ylidene)-but-2-enoic acid (rxn03710; gapfilling)
O2 + Fluorene => 1,2-Dihydroxyfluorene (rxn03831; gapfilling)
O2 + 1,2-Dihydroxyfluorene => H+ + 2-Hydroxy-4-(2-oxo-1,3-dihydro-2H-inden-1-ylidene)but-2-enoic acid (rxn03712; gapfilling)
H2O + 2-Hydroxy-4-(2-oxo-1,3-dihydro-2H-inden-1-ylidene)but-2-enoic acid <=> Pyruvate + 1-Formyl-2-indanone (rxn03833; gapfilling)
H2O + 2-Hydroxy-4-(1-oxo-1,3-dihydro-2H-inden-2-ylidene)-but-2-enoic acid <=> Pyruvate + 2-Formyl-1-indanone (rxn03827; gapfilling)
3,4-Dihydroxy-3,4-dihydro-9-fluorenone <=> H2O + 4-Hydroxy-9-fluorenone (rxn03832; gapfilling)
2-Hydroxy-2H-benzo[h]chromene-2-carboxylate <=> cis-4-(1'-Hydroxynaphth-2'-yl)-2-oxobut-3-enoate (rxn03914; conditional)
H2O + cis-4-(1'-Hydroxynaphth-2'-yl)-2-oxobut-3-enoate <=> Pyruvate + 1-Hydroxy-2-naphthaldehyde (rxn03920; conditional)
H2O + NAD + 1-Hydroxy-2-naphthaldehyde <=> NADH + 2 H+ + 1-Hydroxy-2-naphthoate (rxn03921; conditional)
NADH + O2 + 2 H+ + 1-Hydroxy-2-naphthoate => H2O + NAD + CO2 + 1,2-Naphthalenediol (rxn03906; conditional)
  requires: Salicylate hydroxylase (EC 1.14.13.1)
NADH + O2 + H+ + Phenanthrene => H2O + NAD + Phenanthrene-9,10-oxide (rxn03925; conditional)
H2O + Phenanthrene-9,10-oxide <=> trans-9(S),10(S)-Dihydrodiolphenanthrene (rxn03929; conditional)
trans-9(S),10(S)-Dihydrodiolphenanthrene <=> H2O + 9-Phenanthrol (rxn07522; gapfilling)
NADH + O2 + H+ + Phenanthrene => H2O + NAD + Phenanthrene-1,2-oxide (rxn03926; conditional)
Phenanthrene-1,2-oxide <=> 1-Phenanthrol (rxn03928; gapfilling)
NADH + O2 + H+ + Phenanthrene => H2O + NAD + 1-Phenanthrol (rxn03927; conditional)
NADH + O2 + H+ + Phenanthrene => NAD + (+)-cis-3,4-Dihydrophenanthrene-3,4-diol (rxn06984; gapfilling)
NAD + (+)-cis-3,4-Dihydrophenanthrene-3,4-diol <=> NADH + H+ + Phenanthrene-3,4-diol (rxn02899; conditional)
O2 + Phenanthrene-3,4-diol => H+ + 2-Hydroxy-2H-benzo[h]chromene-2-carboxylate (rxn03922; gapfilling)
O2 + 3-Hydroxy-2-naphthoate => H+ + 3-[6-(Carboxymethylene)cyclohexa-2,4-dien-1-ylidene]-2-oxopropanate (rxn07505; gapfilling)
NAD + 1,2-Dihydrophthalic acid <=> NADH + H+ + Phthalate (rxn07517; conditional)
NADH + O2 + H+ + Phthalate => NAD + Phthalate-4,5-cis-dihydrodiol (rxn02593; conditional)
NAD + Phthalate-4,5-cis-dihydrodiol <=> NADH + H+ + 4,5-Dihydroxyphthalate (rxn03587; conditional)
NADH + O2 + H+ + Anthracene => NAD + cis-1,2-Anthracenediol (rxn07518; conditional)
NAD + cis-1,2-Anthracenediol <=> NADH + H+ + 1,2-Anthracenediol (rxn07519; conditional)
O2 + 1,2-Anthracenediol => H+ + 4-(3-Hydroxy-2-naphthyl)-2-oxobut-3-enoic acid (rxn07515; gapfilling)
O2 + 2,3-Dihydroxy-2'-carboxybiphenyl => H+ + 2-Hydroxy-6-oxo-6-(2-carboxyphenyl)-hexa-2,4-dienoate (rxn07608; gapfilling)
H2O + 2-Hydroxy-6-oxo-6-(2-carboxyphenyl)-hexa-2,4-dienoate <=> H+ + Oxopent-4-enoate + Phthalate (rxn07609; conditional)
NADH + O2 + H+ + Fluorene => H2O + NAD + 9-Fluorenol (rxn11654; conditional)
NAD + 9-Fluorenol <=> NADH + H+ + 9-Fluorenone (rxn03651; conditional)
NADP + 9-Fluorenol <=> NADPH + H+ + 9-Fluorenone (rxn03652; conditional)
NADH + O2 + H+ + Fluorene => NAD + (+)-(1R,2S)-cis-3,4-Dihydroxy-3,4-dihyd (rxn11655; conditional)
H2O + NAD + o-Formylbenzoic acid <=> NADH + 2 H+ + Phthalate (rxn03915; conditional)
O2 + 1-Hydroxy-2-naphthoate => H+ + cis-2'-Carboxybenzalpyruvate (rxn07472; conditional)
H2O + cis-2'-Carboxybenzalpyruvate <=> Pyruvate + o-Formylbenzoic acid (rxn07527; conditional)
O2 + 1,2-Anthracenediol => 2 H+ + 3-(2-Carboxyvinyl)naphthalene-2-carboxylic acid (rxn07516; gapfilling)
Phenanthrene-9,10-oxide <=> 9-Phenanthrol (rxn07521; gapfilling)

Name of this pathway: Polycyclic aromatic hydrocarbon degradation